NtrC regulon
Pseudoalteromonas atlantica T6c, RegPrecise 3

Biological process: Nitrogen assimilation
Effector: Phosphorylated NtrB, signal histidine kinase
Regulator family: Fis
Regulator locus tag: Patl_1028
Regulog: NtrC - Alteromonadales
Regulator type: Transcription factor
Regulation mode: activator (repressor)
Size: 5 genes in 3 operons
Method: comparative genomics reconstruction; positions are relative to the first gene's start codon

Regulated operons:
Operon ntrB-ntrC
  Site: AGCACCAAAATGGTGCG at -35 (score 5.6)
  ntrB (Patl_1027): Nitrogen regulation protein NR(II) (EC 2.7.3.-)
  ntrC (Patl_1028): Nitrogen regulation protein NR(I), Fis family
Operon glnA
  Site: TGCATGGTAATGGTGCG at -191 (score 4.3)
  glnA (Patl_1025): Glutamine synthetase type I (EC 6.3.1.2)
Operon glnK-amtB
  Site: TGCGCTAATTCGGTGCA at -178 (score 4.9)
  glnK (Patl_0491): Nitrogen regulatory protein P-II
  amtB (Patl_0492): Ammonium transporter
